# RAB34 (RAB34, member RAS oncogene family)

Organism: Homo sapiens
Source: PhosphoSitePlus regulatory sites

Modified sites with a known effect (1):
- Y247 phosphorylation: NSDDSNLyLTASKKK | process: endocytosis, induced; cell motility, induced; cell adhesion, induced | note: enhances integrin beta-3 endocytosis and recycling; cell migration and invasion | PMID 29622794

Protein type: G protein, monomeric; G protein, monomeric, Rab; Nucleolus
UniProt: Q9BZG1
